Target: TECTA
Organism: Homo sapiens
Identifier: O75443
Protein name: Alpha-tectorin

Regulation collected from pathway and interaction resources:
1. CEACAM16 (Cell adhesion molecule CEACAM16) acts on TECTA [CellTalkDB; PMID 25080593]

Intercellular roles and location: cell surface, ecm, extracellular, plasma membrane, receptor, secreted, transmembrane, transmembrane predicted